MNXR168890: reaction in the MetaNetX namespace

Reaction: N-(hexadecanoyl)-sphing-4-enine-1-phosphocholine [side 1] = N-(hexadecanoyl)-sphing-4-enine-1-phosphocholine [side 2]
Mass and charge balanced. Transport between compartments.
Compounds:
- N-(hexadecanoyl)-sphing-4-enine-1-phosphocholine (MNXM82252; chebi:78646), C39H79N2O6P, charge 0, SMILES CCCCCCCCCCCCC/C=C/[C@@H](O)[C@H](COP(=O)([O-])OCC[N+](C)(C)C)NC(=O)CCCCCCCCCCCCCCC

The same reaction in each source database:
- Rhea 46496: N-(hexadecanoyl)-sphing-4-enine-1-phosphocholine(in) = N-(hexadecanoyl)-sphing-4-enine-1-phosphocholine(out)
